Organism: Homo sapiens
Source: UniProt family, subfamily

Members (5):
1. CHRM1, CHRM2, CHRM3, CHRM4, CHRM5

Category: Muscarinic acetylcholine receptor